Basic amino acid, basic peptide and imipenem outer membrane porin OprD precursor Protein D2; Porin D (oprD, PA0958)

Organism: Pseudomonas aeruginosa PAO1
Location: Outer Membrane
General function: transport
Specific function: porin activity